Organism: Salmonella enteritidis PT4 (strain P125109)

Sub-pathway: L-serine from 3-phospho-D-glycerate
Step 2 of 3: Phosphoserine aminotransferase, gene serC (SEN0881), UniProt B5QYQ7, EC 2.6.1.52
  O-phospho-L-serine + 2-oxoglutarate = 3-phosphooxypyruvate + L-glutamate [RHEA:14329]
  4-(phosphooxy)-L-threonine + 2-oxoglutarate = (R)-3-hydroxy-2-oxo-4-phosphooxybutanoate + L-glutamate [RHEA:16573]
  Cofactors: pyridoxal 5'-phosphate
  Location: Cytoplasm
  Function: Catalyzes the reversible conversion of 3-phosphohydroxypyruvate to phosphoserine and of 3-hydroxy-2-oxo-4-phosphonooxybutanoate to phosphohydroxythreonine.
  Evidence for the pathway: by sequence model

Pathway: L-serine biosynthesis (amino-acid biosynthesis) in Salmonella enteritidis PT4 (strain P125109).
